MNXR158719: Acyl Coenzyme A:Cholesterol O-Acyltransferase

Reaction: dodecanoyl-CoA + cholesterol = Cholesteryl laurate + CoA
Mass and charge balanced.
Compounds:
- dodecanoyl-CoA (MNXM1092909; chebi:57375), C33H54N7O17P3S, charge -4, SMILES CCCCCCCCCCCC(=O)SCCNC(=O)CCNC(=O)[C@H](O)C(C)(C)COP(=O)([O-])OP(=O)([O-])OC[C@H]1O[C@@H](N2C=NC3=C2N=CN=C3N)[C@H](O)[C@@H]1OP(=O)([O-])[O-]
- cholesterol (MNXM726122; chebi:16113), C27H46O, charge 0, SMILES CC(C)CCC[C@@H](C)[C@H]1CC[C@H]2[C@@H]3CC=C4C[C@@H](O)CC[C@]4(C)[C@H]3CC[C@]12C
- Cholesteryl laurate (MNXM45901; chebi:183816), C39H68O2, charge 0, SMILES CCCCCCCCCCCC(=O)O[C@H]1CC[C@@]2(C)C(=CC[C@H]3[C@@H]4CC[C@H]([C@H](C)CCCC(C)C)[C@@]4(C)CC[C@@H]32)C1
- CoA (MNXM727276; chebi:57287), C21H32N7O16P3S, charge -4, SMILES CC(C)(COP(=O)([O-])OP(=O)([O-])OC[C@H]1O[C@@H](N2C=NC3=C2N=CN=C3N)[C@H](O)[C@@H]1OP(=O)([O-])[O-])[C@@H](O)C(=O)NCCC(=O)NCCS

The same reaction in each source database:
- BiGG HMR_3625 (Acyl Coenzyme A:Cholesterol O-Acyltransferase): Coenzyme A + Cholest-5-En-3Beta-Yl Dodecanoate = Chsterol c + Dodecanoyl-CoA (n-C12:0CoA)
- VMH HMR_3625: cholesterol + Dodecanoyl-CoA (n-C12:0CoA) => Coenzyme A + Cholest-5-En-3Beta-Yl Dodecanoate
